Biosynthesis of caldoniamide A, cladoniamide B, cladoniamide C7, cladoniamide D and 3 more in Streptomyces uncialis

Organism: Streptomyces uncialis (NCBI taxon 1048205)
Biosynthetic class: other ('Alkaloid')
Locus: JN165773.1, positions 9571-30347. Evidence linking the locus to the compound: Enzymatic assays; Gene expression correlated with compound production
Annotation: completeness complete, quality questionable.

Compounds
caldoniamide A: C22H16ClN3O5, 437.0778 Da; SMILES COC1=C2N(C3=C1C=CC=C3)[C@]1(O)C(=O)N(C)C(=O)[C@]1(O)C1=C2NC2=C1C=C(Cl)C=C2; bioactivity: cytotoxic; database ids npatlas:NPA011693
cladoniamide B: C22H15Cl2N3O5, 471.0389 Da; SMILES COC1=C2N(C3=C1C=C(Cl)C=C3)[C@]1(O)C(=O)N(C)C(=O)[C@]1(O)C1=C2NC2=C1C=C(Cl)C=C2; bioactivity: cytotoxic; database ids npatlas:NPA03322, pubchem:25053151
cladoniamide C7: C22H17N3O5, 403.1168 Da; SMILES COC1=C2N(C3=C1C=CC=C3)[C@]1(O)C(=O)N(C)C(=O)[C@]1(O)C1=C2NC2=C1C=CC=C2; bioactivity: cytotoxic; database ids npatlas:NPA07636
cladoniamide D: C21H16ClN3O4, 409.0829 Da; SMILES CNC(=O)[C@@]1(O)N2C3=C(C=CC=C3)C(OC)=C2C2=C(C3=C(N2)C=CC(Cl)=C3)C1=O; bioactivity: cytotoxic; database ids npatlas:NPA013171, pubchem:25053152
cladoniamide E: C21H15Cl2N3O4, 443.0440 Da; SMILES CNC(=O)[C@@]1(O)N2C3=C(C=C(Cl)C=C3)C(OC)=C2C2=C(C3=C(N2)C=CC(Cl)=C3)C1=O; bioactivity: cytotoxic; database ids npatlas:NPA02270, pubchem:25053149
cladoniamide F: C21H16ClN3O4, 409.0829 Da; SMILES CNC(=O)[C@]1(O)C2=C(NC3=C2C=C(Cl)C=C3)C2=C(OC)C3=C(C=CC=C3)N2C1=O; bioactivity: cytotoxic; database ids npatlas:NPA012664, pubchem:25053218
cladoniamide G: C21H15Cl2N3O4, 443.0440 Da; SMILES CNC(=O)[C@]1(O)C2=C(NC3=C2C=C(Cl)C=C3)C2=C(OC)C3=C(C=CC(Cl)=C3)N2C1=O; bioactivity: cytotoxic; database ids npatlas:NPA018144, pubchem:25053150

Genes, in cluster order
claH (AEO12707.1; 513 aa, + strand): halogenase. predicted role: biosynthetic, additional; domains Trp_halogenase, DAO
claT (AEO12708.1; 422 aa, + strand): antiporter. predicted role: transport
claF (AEO12709.1; 177 aa, + strand): flavin reductase. predicted role: biosynthetic, additional
claY (AEO12710.1; 278 aa, - strand): putative alpha/beta hydrolase. predicted role: biosynthetic, additional; domains Abhydrolase_6, PF00561
claO (AEO12711.1; 519 aa, + strand): amino acid oxidase. predicted role: biosynthetic, additional; domains DAO
claC (AEO12712.1; 561 aa, + strand): flavin monooxygenase. predicted role: biosynthetic, additional
claP (AEO12713.1; 420 aa, + strand): cytochrome P450. predicted role: biosynthetic, additional; domains p450
claX1 (AEO12714.1; 553 aa, - strand): flavin monooxygenase. predicted role: biosynthetic, additional
claM1 (AEO12715.1; 243 aa, + strand): methyltransferase. predicted role: biosynthetic, additional; domains PCMT
claD (AEO12716.1; 1090 aa, + strand): chromopyrrolic acid synthase. predicted role: biosynthetic; domains indsynth
claX2 (AEO12717.1; 421 aa, + strand): flavin monooxygenase. predicted role: biosynthetic, additional
claM3 (AEO12718.1; 344 aa, + strand): methyltransferase. predicted role: biosynthetic, additional
claR (AEO12719.1; 981 aa, - strand): transcriptional regulator. predicted role: regulatory

References: PMID 21876764